EC 2.7.11.24: mitogen-activated protein kinase (BRENDA) (part 19 of 24)

Subunits:
- residue Y119 is the gatekeeper in MPK3, three-dimensional structure analysis; Arabidopsis thaliana [Leissing 2016]
- residue Y124 is the gatekeeper in MPK4, three-dimensional structure analysis; Arabidopsis thaliana [Leissing 2016]
- residue Y144 is the gatekeeper in MPK6, three-dimensional structure analysis; Arabidopsis thaliana [Leissing 2016]
- structure analysis of JNK2, conformational flexibility of activation loop and loop 14 region, overview; Homo sapiens [Shaw 2008]
- the enzyme contains the conserved catalytic domain of the serine/threonine kinases; Fusarium oxysporum f. sp. cubense [Ding 2015]
- the enzyme has an open, active conformation and a closed, inactive conformation; Mammalia [Johnson 1996]
- transcription factor protein domains consisting of the LXL motif, the FXFP motif, the LXLXXXF motif, or the ETS motif, are involved in stable interaction of MAPKs with transcription complexes; Mammalia, Saccharomyces cerevisiae [Edmunds 2004]
- x * 100000, about, recombinant ERK3, SDS-PAGE; Rattus norvegicus [Bind 2004]
- x * 11488-71370, MAPKs, average size of MAPKs is 46940 kDa, sequence calculation; Musa acuminata [Asif 2014]
- x * 41194, calculation from nucleotide sequence; Fusarium solani [Li 1997]
- x * 43000, SDS-PAGE; Rattus norvegicus [Boulton 1991a]
- x * 43472-43556, unphosphorylated to trifold phosphorylated p38 MAPKalpha, mass spectrometry; Homo sapiens [Szafranska 2005a]
- x * 44000; Medicago sativa [Duerr 1993]
- x * 44000, ERK1, SDS-PAGE, x * 42000, ERK2, SDS-PAGE; Rattus norvegicus [Lee 2005]
- x * 44000, MAPKS MMK2, MMK3, and SAMK, SDS-PAGE, x * 46000, SIMK, SDS-PAGE; Medicago sativa [Jonak 2004]
- x * 44400; Petunia x hybrida [Decroocq-Ferrant 1995]
- x * 45000; Schizosaccharomyces pombe [Toda 1991]
- x * 47000, SDS-PAGE; Solanum lycopersicum [Ding 2018]
- x * 64000, recombinant p38alpha MAP kinase, SDS-PAGE; Mus musculus [Bukhtiyarova 2004]
- x * 70000, SDS-PAGE; Solanum lycopersicum [Chen 2018]
- x * 70600, calculated from amino acid sequence; Solanum lycopersicum [Chen 2018]
- dimer (phosphorylated ERK2 using gel filtration, SAPKRI/JNK2 using sedimentation analysis); Homo sapiens [Wilsbacher 2006]
- monomer; Zea mays [Ding 2009]
- x * 41190, calculated from amino acid sequence; Pinctada fucata [Zhang 2018]

Molecular weight:
- 100000 Da (x * 100000, about, recombinant ERK3, SDS-PAGE); Rattus norvegicus [Bind 2004]
- 40000 Da (determined by SDS-PAGE and Western-blot analysis); Rattus norvegicus [Stamboulian 2010]
- 41194 Da (x * 41194, calculation from nucleotide sequence); Fusarium solani [Li 1997]
- 42000 Da (sequence analysis, Western blot analysis); Echinococcus multilocularis [Spiliotis 2006]
- 42000 Da (x * 44000, ERK1, SDS-PAGE, x * 42000, ERK2, SDS-PAGE); Rattus norvegicus [Lee 2005]
- 43000 Da (x * 43000, SDS-PAGE); Rattus norvegicus [Boulton 1991a]
- 44000 Da (x * 44000); Medicago sativa [Duerr 1993]
- 44000 Da (x * 44000, ERK1, SDS-PAGE, x * 42000, ERK2, SDS-PAGE); Rattus norvegicus [Lee 2005]
- 44000 Da (x * 44000, MAPKS MMK2, MMK3, and SAMK, SDS-PAGE, x * 46000, SIMK, SDS-PAGE); Medicago sativa [Jonak 2004]
- 44400 Da (x * 44400); Petunia x hybrida [Decroocq-Ferrant 1995]
- 45000 Da (JNK1); Homo sapiens [De 2010]
- 45000 Da (determined by SDS-PAGE); Zea mays [Ding 2009]
- 45000 Da (x * 45000); Schizosaccharomyces pombe [Toda 1991]
- 46000 Da (x * 44000, MAPKS MMK2, MMK3, and SAMK, SDS-PAGE, x * 46000, SIMK, SDS-PAGE); Medicago sativa [Jonak 2004]
- 64000 Da (x * 64000, recombinant p38alpha MAP kinase, SDS-PAGE); Mus musculus [Bukhtiyarova 2004]

pH optimum:
- 7 (assay at); Mus musculus [Fitzgerald 2003]
- 7 (assay at, p38alpha); Mus musculus [Zhang 2008]
- 7 (kinase assay); Homo sapiens [Daouti 2009]
- 7-7.3 (assay at); Rattus norvegicus [Royo 2004]
- 7.2 (assay at); Homo sapiens, Rattus norvegicus [Tudan 2004, Buckley 2004, Miller 2005, Patel 2008]
- 7.4 (assay at); Mus musculus, Echinococcus multilocularis, Rattus norvegicus [Matsuura 2005, Bukhtiyarova 2004, Gelmedin 2008, Xiao 2015, Koeberle 2015]
- 7.4 (kinase assay); Homo sapiens [Montalban 2010]
- 7.5 (assay at); Mus musculus, Homo sapiens, Rattus norvegicus, Arabidopsis thaliana [Bain 2003, Samuvel 2005, Leissing 2016, Bardwell 2015, Kohoutova 2015]
- 7.5 (in vitro kinase assay); Homo sapiens [De 2010]
- 7.5 (in-gel kinase activity assay); Zea mays [Ding 2009]
- 7.5 (kinase activity assay); Homo sapiens [Hope 2009]
- 7.5 (kinase assay); Solanum peruvianum [Hyun 2010]
- 7.5 (kinase inhibition assay); Homo sapiens [Lumeras 2009]
- 7.6 (assay at); Homo sapiens, Mus musculus [Szafranska 2005a, Szafranska 2005b]
- 8; Zea mays [Ding 2009]

pH range:
- 5-10; Zea mays [Ding 2009]

Temperature optimum:
- ambient temperature of 1-37°C specifically influences the activation/phosphorylation of the MAPkinase JNK-1; Caenorhabditis elegans [Wolf 2007]
- using a relatively low induction temperature (21°C in comparison to 32°C) phosphorylation is almost completely prevented. Combining a short 5 h induction with a low expression temperature (21°C) results in highly homogeneous unphosphorylated protein; Mus musculus [Diskin 2007]
- 15-20 °C (rise of degree of phosphorylation of isoforms JNK-1alpha and JNK-1beta); Caenorhabditis elegans [Wolf 2007]
- 21 °C (assay at room temperature); Mus musculus, Homo sapiens [Bain 2003]
- 22 °C (assay at room temperature); Homo sapiens, Mus musculus [Uddin 2004, Koeberle 2015]
- 22 °C (in vitro kinase assay at room temperature); Homo sapiens [De 2010]
- 22 °C (in-gel kinase activity assay at room temperature); Zea mays [Ding 2009]
- 22 °C (kinase assay at room temperature); Solanum peruvianum [Hyun 2010]
- 22 °C (room temperature); Arabidopsis thaliana [Kohoutova 2015]
- 25 °C (assay at); Mus musculus, Homo sapiens, Rattus norvegicus [Bukhtiyarova 2004, Patel 2008, Xiao 2015]
- 25 °C (assay at, p38alpha); Mus musculus [Zhang 2008]
- 25 °C (kinase activity assay); Homo sapiens [Hope 2009]
- 25 °C (kinase assay); Homo sapiens [Montalban 2010]
- 27 °C (assay at); Homo sapiens, Mus musculus [Szafranska 2005a, Szafranska 2005b]
- 30 °C; Zea mays [Ding 2009]
- 30 °C (assay at); Rattus norvegicus, Mus musculus, Homo sapiens [Royo 2004, Matsuura 2005, Tudan 2004, Buckley 2004, Miller 2005, Fitzgerald 2003, Bardwell 2015]
- 30 °C (in vitro kinase assay); Homo sapiens [Yao 2009]
- 30 °C (kinase assay); Rattus norvegicus [Stamboulian 2010]
- 37 °C (assay at); Rattus norvegicus, Echinococcus multilocularis [Samuvel 2005, Gelmedin 2008]
- 37 °C (kinase assay); Homo sapiens [Daouti 2009]

Temperature range:
- 1-37 °C (degree of phosphorylation of isoforms JNK-1alpha and JNK-1beta increase with ambient temperature); Caenorhabditis elegans [Wolf 2007]
- 70 °C; Zea mays [Ding 2009]

pI:
- 5.102-10.2 (Musa MAPKs, sequence calculations, overview); Musa acuminata [Asif 2014]
- calculated from amino acid sequence 6.2; Pinctada fucata [Zhang 2018]

Thermal stability:
- 20-50 °C (cooperative thermal unfolding profile of p38 MAP kinase, overview); Homo sapiens [Patel 2008]

Storage:
- -70°C, 12.5 mM HEPES-buffer, pH 7.3, 100 mM KCl, 6.25% (v/v) glycerol, 0.5 mM DTT; synthetic construct [Fernandes 2007]
- -80°C, 100 mM NaCl, 50 mM Tris-HCl buffer, pH 7.4, 10 mM DTT, 10 mM MgCl2, 5% glycerol; Mus musculus [Diskin 2007]

Crystal structure:
- bilobal structure analysis; Mammalia [Kemp 1994]
- crystal structure analysis of ERK2, PDB ID 1ERK; Rattus norvegicus [Xiao 2015]
- crystal structure of p38alpha, show docking grooves for binding of substrate D-domains, i.e. of MEF2A, and of activating kinases, e.g. of MKK3b, Ile116 and Gln120 play important roles; Homo sapiens [Biondi 2003]
- crystal structure of the unphosphorylated p38alpha-MK2, by hanging drop method, full-length p38alpha-MK2 complex to 4 A resolution, belongs to spacegroup P41 with unit cell dimensions of 103.09 A, 103.09 A, 231.42 A, 90.0°, 90.0°, 90.0°, p38alpha-MK2 peptide complex, belongs to spacegroup P31 with unit cell dimensions of 81.55 A, 81.55 A, 121.36 A, 90.0°, 90.0°, 120.0°. C-terminal regulatory domain of MK2 binds in the docking groove of p38alpha, and the ATP-binding sites of both kinases are at the heterodimer interface; Homo sapiens [ter Haar 2007]
- ERK2, X-ray diffraction structure analysis; eukaryota [Adams 2001]
- isolated PDZ domain of protein tyrosine phosphatase non-receptor type bound to the p38gamma C-terminus, i.e. Cyto8-RETEV and p38gamma-KETPL peptides, mixing of the protein ligand solution from 5 mg/ml PTPN4-PDZ domain and the appropriate peptide at a ratio of 1:2 and 1:4 for PTPN4-PDZCyto8-RETEV and PTPN4-PDZp38gamma-KETPL, respectively, in 50 mM Tris-HCl, pH 7.5, 150 mM NaCl, 0.5 mM TCEP, sitting drop vapor diffusion method, mixing of 400 nl protein-ligand solution with 200 nl of precipitant solution containing 23% PEG 8000, 100 mM MES, pH 6.0, 200 mM calcium acetate, 0.143 mM ammonium sulfate or 1.2 M sodium dihydrogen phosphate, 0.8 M dipotassium hydrogen phosphate, 0.1 M CAPS, pH 10.5, 0.2 M lithium sulfate, 0.67 M non-detergent sulfobetaine (NDSB) 201, 18°C, X-ray diffraction structure determination and analysis at 2.09-2.35 A resolution, modeling; Homo sapiens [Maisonneuve 2016]
- p38alpha active mutants crystallized by sitting-drop vapour-diffusion method, mutant D176A/F327L to 1.45 A resolution, crystals of the three p38alpha mutants belong to the orthorhombic space group P212121, with one molecule in the asymmetric unit; Mus musculus [Diskin 2007]
- purified p38 isozyme alpha bound to several inhibitors pyridinyl imidazole-type inhibitors, X-ray diffraction structure determination and analysis at 2.1-2.5 A resolution; Mus musculus [Fitzgerald 2003]
- purified recombinant His-tagged mutant enzyme in complex with inhibitor furan-2-carboxylic acid (3-[5-(4H-[1,2,4]triazol-3-yl)-1H-indazol-3-yl]-phenyl)-amide in 0.1 M MES, pH5.6, and 0.88 M sodium citrate, mixing of 0.001 ml of protein in 50 mM HEPES, pH 7.4, 100 mM NaCl, 10 mM MgCl2, 5% glycerol, 5 mM DTT, and 0.02% octyl-beta-D-glucopyranoside with 0.001 ml of 0.1 M MES, pH 5.6, 0.56-0.62 M sodium citrate, and 500 nl of 1000fold diluted seed stock, X-ray diffraction structure determination and analysis at 2.15 A resolution, molecular replacment and modelling; Homo sapiens [Shaw 2008]
- purified recombinant p38alpha MAP kinase free or in complex with inhibitor SB203580, sitting or hanging drop vapour diffusion method at 16-20°C, 16 mg/ml protein in 25 mM Tris-HCl, pH 7.5, 100 mM NaCl, 10 mM MgCl2, 10 mM DTT, and 5% glycerol is mixed with reservoir solution containing 10-20% PEG 4000, 18% ethylene glycol, 0.1 M cacodylic acid, pH 6.0, at a volume ratio of 3:2, X-ray diffraction structure determination and analysis at 1.9-2.7 A resolution; Mus musculus [Bukhtiyarova 2004]
- the structure of SR3737 and SR3451-soaked JNK3 crystals are solved at 2.20 and 2.29 A, respectively; Homo sapiens [Kamenecka 2009]

Cloning:
- a pDEST_JNK3_39-402 construct is used for the expression of the protein in Escherichia coli BL21DE3 cells; Homo sapiens [Kamenecka 2009]
- a plasmid encoding Flag-JNK1 is used; Homo sapiens [Chai 2009]
- characterization of cDNA; Homo sapiens [Owaki 1992]
- CHSE-214 cells transiently transfected with plasmid encoding p38a N-terminally Myc-tagged; Salmo salar [Hansen 2007]
- CHSE-214 cells transiently transfected with plasmid encoding p38b1 N-terminally Myc-tagged; Salmo salar [Hansen 2007]
- CHSE-214 cells transiently transfected with plasmid encoding p38b2 N-terminally Myc-tagged; Salmo salar [Hansen 2007]
- entire reading frame encoding MPK1-A cloned into the pBAD adn pBAD/Thio expression system, heterologous expression in Escherichia coli; Echinococcus multilocularis [Spiliotis 2006]
- expressed in CHO/KOR cells; Homo sapiens [Onali 2010]
- expressed in COS7 cells; Rattus norvegicus [Yung 2000]
- expressed in Escherichia coli as a glutathione S-transferase fusion protein; Homo sapiens [Charest 1993]
- expressed in Escherichia coli BL21(DE3) cells; Homo sapiens [Naidu 2016]
- expressed in Escherichia coli Rosetta cells; Arabidopsis thaliana [Rayapuram 2018]
- expression in COS-7 cells; Mus musculus [Ito 1999]
- expression in Escherichia coli; Fusarium solani, Arabidopsis thaliana [Li 1997, Mizoguchi 1994]
- expression in Escherichia coli as a fusion protein with glutathione-S-transferase; Nicotiana tabacum [Wilson 1995]
- expression of ERK in CHO cells, co-expression of serotonin 5-HT2c receptor leads to increased ERK phosphorylation; Homo sapiens [Werry 2005]
- expression of GFP-tagged wild-type and mutant ERK3 in human Hela and T98G cells, and in rat 2 cells, fluorescent immunoaffinity subcellular localization study; Rattus norvegicus [Bind 2004]
- expression of GST-tagged p38 isozyme alpha in Escherichia coli strain BL21(DE3); Mus musculus [Szafranska 2005b]
- expression of His-tagged isozyme p38alpha MAPK in Escherichia coli; Homo sapiens [Kim 2008]
- expression of His-tagged p38 isozyme alpha in Escherichia coli strain BL21(DE3); Homo sapiens [Szafranska 2005a]
- expression of His-tagged p38alpha in Escherichia coli strain BL21(DE3); Mus musculus [Zhang 2008]
- expression of His-tagged wild-type and mutant p38 isozyme alpha; Mus musculus [Fitzgerald 2003]
- expression of p38 MAPK in HEK293 cells; Rattus norvegicus [Samuvel 2005]
- expression of wild-type and mutant enzymes with or without His6-tag in Escherichia coli strain BL21(DE3); Homo sapiens [Shaw 2008]
- expression of wild-type MAP kinase and mutants in embryos by microinjection; Xenopus laevis [Sater 2003]
- gene CsFUS3, DNA and amino acid sequence determination and analysis; Bipolaris sorokiniana [Leng 2015]
- gene CsHOG1, DNA and amino acid sequence determination and analysis; Bipolaris sorokiniana [Leng 2015]
- gene CsSLT2, DNA and amino acid sequence determination and analysis; Bipolaris sorokiniana [Leng 2015]
- gene FOIG_09199 or FoSlt2, DNA and amino acid sequence determination and analysis, phylogenetic analysis; Fusarium oxysporum f. sp. cubense [Ding 2015]
- gene gpmk1; Fusarium graminearum [Jenczmionka 2005]
- gene mpk2, DNA and amino acid sequence determination and analysis, sequence comparison, expression of the His-tagged enzyme in Escherichia coli; Echinococcus multilocularis [Gelmedin 2008]
- gene mpk4, gene expression profiling, overexpression of mpk4 leads to increased expression of the genes PR1 and PR2, encoding plant defense proteins, and of the ICS1 gene, encoding a salicylic acid biosynthetic enzyme; Arabidopsis thaliana [Andreasson 2005]
- gene PsMPK2, DNA and amino acid sequence determination and analysis, sequence comparisons, expression of HA-tagged wild-type and mutant MPK2 in transgenic Arabidopsis thaliana plants under the control of CaMV 35S promoter using the Agrobacterium tumefaciens transfection method, expression of GST-tagged wild-type and mutant enzymes in Escherichia coli strain BL21; Pisum sativum [Ortiz-Masia 2008]
- gene tmkA, cDNA library construction, DNA and amino acid sequence determination and analysis, subcloning and expression in Escherichia coli strain XL-1 Blue, expression in protoplasts by particle bombardement; Trichoderma virens [Mukherjee 2003]
- genome-wide identification and expression analysis of the mitogen-activated protein kinase gene family from banana, cloning of 39 putative MPK genes, sequence comparisons, chromosomal localization, gene structures, phylogenetic analysis, overview. No major clustering of the MPK genes, ruling out any possibility of tandem duplications. The Skn-1 motif that is responsible for endosperm-specific expression is present in all the MaMPK promoters except for MaMPK6-3. The other motifs that are highly conserved in all the MaMPK promoters are the methyljasmonate responsive elements salicylic acid responsive element, and drought-inducible responsive element. The fungal responsive element, abscisic acid responsive element, heat-shock element, and gibberellin-responsive element are present in more than 10 of the MaMPK promoters; Musa acuminata [Asif 2014]
- GST- or Hos6-tagged enzyme is expressed in Escherichia coli BL21(DE3) cells; Nicotiana tabacum [Ge 2016]
- heterogeneous expression in different tissues; Homo sapiens [Gonzalez 1992]
- His-tagged enzyme is expressed in Escherichia coli BL21(DE3) cells; Solanum lycopersicum [Chen 2018]
- His6-tagged ERK1 and p38alpha kinase expressed in Escherichia coli strain BL21 (DE3); synthetic construct [Fernandes 2007]
- into the plasmid pRSET-CA for expression in Escherichia coli Bl21DE3 cells; Homo sapiens [Kawai 2009]
- into vector pCR2.1, expressed in Escherichia coli DH5alpha; Saccharomyces cerevisiae [Westfall 2006]
- isolation of cDNA; Cyprinus carpio, Homo sapiens [Hashimoto 1997, Owaki 1992]
- isozyme p38 MAPKalpha, sequence comparison, expression of the His-tagged enzyme in Escherichia coli; Echinococcus multilocularis [Gelmedin 2008]
- mutated fragments of ERK2 subcloned into wild-type or mutated forms of the bacterial coexpression system plasmid, R4FMEK1 plus ERK2pETHis6. SAPKalphaI/JNK2 expressed from pRSETSAPKalphaI and from the bacterial coexpression system; Homo sapiens [Wilsbacher 2006]
- overexpressed in Escherichia coli; Medicago sativa [Duerr 1993]
- overexpression of TIPK protein and antisense RNA using the attenuated virus vector, Zucchini yellow mosaic virus (ZYMV-AGII); Cucumis sativus [Shoresh 2006]

References:
[Boulton 1991a] Boulton, T.G.; Gregory, J.S.; Cobb, M.H. Purification and properties of extracellular signal-regulated kinase 1, an insulin-stimulated microtubule-associated protein 2 kinase (1991), Biochemistry, 30, 278-286.
[Kemp 1994] Kemp, B.E.; Parker, M.W.; Hu, S.; Tiganis, T.; House, C. Substrate and pseudosubstrate interactions with protein kinases: determinants of specificity (1994), Trends Biochem. Sci., 19, 440-444.
[Johnson 1996] Johnson, L.N.; Noble, M.E.M.; Owen, D.J. Active and inactive protein kinases: structural basis for regulation (1996), Cell, 85, 149-158.
[Adams 2001] Adams, J.A. Kinetic and catalytic mechanisms of protein kinases (2001), Chem. Rev., 101, 2271-2290.
[Hashimoto 1997] Hashimoto, H.; Matsuo, Y.; Yokoyama, Y.; Toyohara, H.; Sakaguchi, M. Structure and expression of carp mitogen-activated protein kinases homologous to mammalian JNK/SAPK (1997), J. Biochem., 122, 381-386.
[Yung 2000] Yung, Y.; Yao, Z.; Hanoch, T.; Seger, R. ERK1b, a 46-kDa ERK isoform that is differentially regulated by MEK (2000), J. Biol. Chem., 275, 15799-15808.
[Charest 1993] Charest, D.L.; Mordret, G.; Harder, K.W.; Jirik, F.; Pelech, S.L. Molecular cloning, expression, and characterization of the human mitogen-activated protein kinase p44erk1 (1993), Mol. Cell. Biol., 13, 4679-4690.
[Owaki 1992] Owaki, H.; Makar, R.; Boulton, T.G.; Cobb, M.H.; Geppert, T.D. Extracellular signal-regulated kinases in T cells: characterization of human ERK1 and ERK2 cDNAs (1992), Biochem. Biophys. Res. Commun., 182, 1416-1422.
[Gonzalez 1992] Gonzalez, F.A.; Raden, D.L.; Rigby, M.R.; Davis, R.J. Heterogeneous expression of four MAP kinase isoforms in human tissues (1992), FEBS Lett., 304, 170-178.
[Toda 1991] Toda, T.; Shimanuki, M.; Yanagida, M. Fission yeast genes that confer resistance to staurosporine encode an AP-1-like transcription factor and a protein kinase related to the mammalian ERK1/MAP2 and budding yeast FUS3 and KSS1 kinases (1991), Genes Dev., 5, 60-73.
[Li 1997] Li, D.; Rogers, L.; Kolattukudy, P.E. Cloning and expression of cDNA encoding a mitogen-activated protein kinase from a phytopathogenic filamentous fungus (1997), Gene, 195, 161-166.
[Duerr 1993] Duerr, B.; Gawienowski, M.; Ropp, T.; Jacobs, T. MsERK1: a mitogen-activated protein kinase from a flowering plant (1993), Plant Cell, 5, 87-96.
[Mizoguchi 1994] Mizoguchi, T.; Gotoh, Y.; Nishida, E.; Yamaguchi-Shinozaki, K.; Hayashida, N.; Iwasaki, T.; Kamada, H.; Shinozaki, K. Characterization of two cDNAs that encode MAP kinase homologues in Arabidopsis thaliana and analysis of the possible role of auxin in activating such kinase activities in cultured cells (1994), Plant J., 5, 111-122.
[Wilson 1995] Wilson, C.; Anglmayer, R.; Vicente, O.; Heberle-Bors, E. Molecular cloning, functional expression in Escherichia coli, and characterization of multiple mitogen-activated-protein kinases from tobacco (1995), Eur. J. Biochem., 233, 249-257.
[Decroocq-Ferrant 1995] Decroocq-Ferrant, V.; Decroocq, S.; Van Went, J.; Schmidt, E.; Kreis, M. A homologue of the MAP/ERK family of protein kinase genes is expressed in vegetative and in female reproductive organs of Petunia hybrida (1995), Plant Mol. Biol., 27, 339-350.
[Ito 1999] Ito, M.; Yoshioka, K.; Akechi, M.; Yamashita, S.; Takamatsu, N.; Sugiyama, K.; Hibi, M.; Nakabeppu, Y.; Shiba, T.; Yamamoto, K.I. JSAP1, a novel jun N-terminal protein kinase (JNK)-binding protein that functions as a Scaffold factor in the JNK signaling pathway (1999), Mol. Cell. Biol., 19, 7539-7548.
[Bain 2003] Bain, J.; McLauchlan, H.; Elliott, M.; Cohen, P. The specificities of protein kinase inhibitors: an update (2003), Biochem. J., 371, 199-204.
[Biondi 2003] Biondi, R.M.; Nebreda, A.R. Signalling specificity of Ser/Thr protein kinases through docking-site-mediated interactions (2003), Biochem. J., 372, 1-13.
[Werry 2005] Werry, T.D.; Gregory, K.J.; Sexton, P.M.; Christopoulos, A. Characterization of serotonin 5-HT2C receptor signaling to extracellular signal-regulated kinases 1 and 2 (2005), J. Neurochem., 93, 1603-1615.
[Szafranska 2005a] Szafranska, A.E.; Luo, X.; Dalby, K.N. Following in vitro activation of mitogen-activated protein kinases by mass spectrometry and tryptic peptide analysis: purifying fully activated p38 mitogen-activated protein kinase alpha (2005), Anal. Biochem., 336, 1-10.
[Royo 2004] Royo, M.; Daubner, S.C.; Fitzpatrick, P.F. Specificity of the MAP kinase ERK2 for phosphorylation of tyrosine hydroxylase (2004), Arch. Biochem. Biophys., 423, 247-252.
[Matsuura 2005] Matsuura, I.; Wang, G.; He, D.; Liu, F. Identification and characterization of ERK MAP kinase phosphorylation sites in Smad3 (2005), Biochemistry, 44, 12546-12553.
[Tudan 2004] Tudan, C.; Jackson, J.K.; Higo, T.T.; Hampong, M.; Pelech, S.L.; Burt, H.M. Calcium pyrophosphate dihydrate crystal associated induction of neutrophil activation and repression of TNF-alpha-induced apoptosis is mediated by the p38 MAP kinase (2004), Cell. Signal., 16, 211-221.
[Jenczmionka 2005] Jenczmionka, N.J.; Schafer, W. The Gpmk1 MAP kinase of Fusarium graminearum regulates the induction of specific secreted enzymes (2005), Curr. Genet., 47, 29-36.
[Sater 2003] Sater, A.K.; El-Hodiri, H.M.; Goswami, M.; Alexander, T.B.; Al-Sheikh, O.; Etkin, L.D.; Akif Uzman, J. Evidence for antagonism of BMP-4 signals by MAP kinase during Xenopus axis determination and neural specification (2003), Differentiation, 71, 434-444.
[Andreasson 2005] Andreasson, E.; Jenkins, T.; Brodersen, P.; Thorgrimsen, S.; Petersen, N.H.; Zhu, S.; Qiu, J.L.; Micheelsen, P.; Rocher, A.; Petersen, M.; Newman, M.A.; Bjorn Nielsen, H.; Hirt, H.; Somssich, I.; Mattsson, O.; Mundy, J. The MAP kinase substrate MKS1 is a regulator of plant defense responses (2005), EMBO J., 24, 2579-2589.
[Mukherjee 2003] Mukherjee, P.K.; Latha, J.; Hadar, R.; Horwitz, B.A. TmkA, a mitogen-activated protein kinase of Trichoderma virens, is involved in biocontrol properties and repression of conidiation in the dark (2003), Eukaryot. Cell, 2, 446-455.
[Szafranska 2005b] Szafranska, A.E.; Dalby, K.N. Kinetic mechanism for p38 MAP kinase alpha. A partial rapid-equilibrium random-order ternary-complex mechanism for the phosphorylation of a protein substrate (2005), FEBS J., 272, 4631-4645.
[Lee 2005] Lee, J.Y.; Yu, B.P.; Chung, H.Y. Activation mechanisms of endothelial NF-kappaB, IKK, and MAP kinase by tert-butyl hydroperoxide (2005), Free Radic. Res., 39, 399-409.
[Buckley 2004] Buckley, C.T.; Sekiya, F.; Kim, Y.J.; Rhee, S.G.; Caldwell, K.K. Identification of phospholipase C-gamma1 as a mitogen-activated protein kinase substrate (2004), J. Biol. Chem., 279, 41807-41814.
[Edmunds 2004] Edmunds, J.W.; Mahadevan, L.C. MAP kinases as structural adaptors and enzymatic activators in transcription complexes (2004), J. Cell Sci., 117, 3715-3723.
[Samuvel 2005] Samuvel, D.J.; Jayanthi, L.D.; Bhat, N.R.; Ramamoorthy, S. A role for p38 mitogen-activated protein kinase in the regulation of the serotonin transporter: evidence for distinct cellular mechanisms involved in transporter surface expression (2005), J. Neurosci., 25, 29-41.
[Bind 2004] Bind, E.; Kleyner, Y.; Skowronska-Krawczyk, D.; Bien, E.; Dynlacht, B.D.; Sanchez, I. A novel mechanism for mitogen-activated protein kinase localization (2004), Mol. Biol. Cell, 15, 4457-4466.
[Miller 2005] Miller, A.L.; Webb, M.S.; Copik, A.J.; Wang, Y.; Johnson, B.H.; Kumar, R.; Thompson, E.B. p38 Mitogen-activated protein kinase (MAPK) is a key mediator in glucocorticoid-induced apoptosis of lymphoid cells: correlation between p38 MAPK activation and site-specific phosphorylation of the human glucocorticoid receptor at serine 211 (2005), Mol. Endocrinol., 19, 1569-1583.
[Fitzgerald 2003] Fitzgerald, C.E.; Patel, S.B.; Becker, J.W.; Cameron, P.M.; Zaller, D.; Pikounis, V.B.; O'Keefe, S.J.; Scapin, G. Structural basis for p38alpha MAP kinase quinazolinone and pyridol-pyrimidine inhibitor specificity (2003), Nat. Struct. Biol., 10, 764-769.
[Jonak 2004] Jonak, C.; Nakagami, H.; Hirt, H. Heavy metal stress. Activation of distinct mitogen-activated protein kinase pathways by copper and cadmium (2004), Plant Physiol., 136, 3276-3283.
[Uddin 2004] Uddin, S.; Ah-Kang, J.; Ulaszek, J.; Mahmud, D.; Wickrema, A. Differentiation stage-specific activation of p38 mitogen-activated protein kinase isoforms in primary human erythroid cells (2004), Proc. Natl. Acad. Sci. USA, 101, 147-152.
[Bukhtiyarova 2004] Bukhtiyarova, M.; Northrop, K.; Chai, X.; Casper, D.; Karpusas, M.; Springman, E. Improved expression, purification, and crystallization of p38alpha MAP kinase (2004), Protein Expr. Purif., 37, 154-161.
[Fernandes 2007] Fernandes, N.; Bailey, D.E.; Vanvranken, D.L.; Allbritton, N.L. Use of docking peptides to design modular substrates with high efficiency for mitogen-activated protein kinase extracellular signal-regulated kinase (2007), ACS Chem. Biol., 2, 665-673.
[Diskin 2007] Diskin, R.; Engelberg, D.; Livnah, O. High-resolution diffracting crystals of intrinsically active p38alpha MAP kinase: a case study for low-throughput approaches (2007), Acta Crystallogr. Sect. D, 63, 260-265.
[Wilsbacher 2006] Wilsbacher, J.L.; Juang, Y.C.; Khokhlatchev, A.V.; Gallagher, E.; Binns, D.; Goldsmith, E.J.; Cobb, M.H. Characterization of mitogen-activated protein kinase (MAPK) dimers (2006), Biochemistry, 45, 13175-13182.
[Westfall 2006] Westfall, P.J.; Thorner, J. Analysis of mitogen-activated protein kinase signaling specificity in response to hyperosmotic stress: use of an analog-sensitive HOG1 allele (2006), Eukaryot. Cell, 5, 1215-1228.
[Spiliotis 2006] Spiliotis, M.; Konrad, C.; Gelmedin, V.; Tappe, D.; Brueckner, S.; Moesch, H.U.; Brehm, K. Characterisation of EmMPK1, an ERK-like MAP kinase from Echinococcus multilocularis which is activated in response to human epidermal growth factor (2006), Int. J. Parasitol., 36, 1097-1112.
[ter Haar 2007] ter Haar, E.; Prabhakar, P.; Prabakhar, P.; Liu, X.; Lepre, C. Crystal structure of the p38 alpha-MAPKAP kinase 2 heterodimer (2007), J. Biol. Chem., 282, 9733-9739.
[Wolf 2007] Wolf, M.; Nunes, F.; Henkel, A.; Heinick, A.; Paul, R.J. The MAP kinase JNK-1 of Caenorhabditis elegans: Location, activation, and influences over temperature-dependent insulin-like signaling, stress responses, and fitness (2007), J. Cell. Physiol., 214, 721-729.
[Hansen 2007] Hansen, T.E.; Jorgensen, J.B. Cloning and characterisation of p38 MAP kinase from Atlantic salmon A kinase important for regulating salmon TNF-2 and IL-1beta expression (2007), Mol. Immunol., 44, 3137-3146.
[Shoresh 2006] Shoresh, M.; Gal-On, A.; Leibman, D.; Chet, I. Characterization of a mitogen-activated protein kinase gene from cucumber required for trichoderma-conferred plant resistance (2006), Plant Physiol., 142, 1169-1179.
[Patel 2008] Patel, R.; Lebrun, L.A.; Wang, S.; Howett, L.J.; Thompson, P.A.; Appleman, J.R.; Li, B. ATLAS - a high-throughput affinity-based screening technology for soluble proteins: technology application using p38 MAP kinase (2008), Assay Drug Dev. Technol., 6, 55-68.
[Gelmedin 2008] Gelmedin, V.; Caballero-Gamiz, R.; Brehm, K. Characterization and inhibition of a p38-like mitogen-activated protein kinase (MAPK) from Echinococcus multilocularis: antiparasitic activities of p38 MAPK inhibitors (2008), Biochem. Pharmacol., 76, 1068-1081.
[Kim 2008] Kim, D.K.; Lim, J.H.; Lee, J.A.; Dewang, P.M. Synthesis and biological evaluation of trisubstituted imidazole derivatives as inhibitors of p38alpha mitogen-activated protein kinase (2008), Bioorg. Med. Chem. Lett., 18, 4006-4010.
[Zhang 2008] Zhang, Y.Y.; Mei, Z.Q.; Wu, J.W.; Wang, Z.X. Enzymatic activity and substrate specificity of mitogen-activated protein kinase p38alpha in different phosphorylation states (2008), J. Biol. Chem., 283, 26591-26601.
[Shaw 2008] Shaw, D.; Wang, S.M.; Villasenor, A.G.; Tsing, S.; Walter, D.; Browner, M.F.; Barnett, J.; Kuglstatter, A. The crystal structure of JNK2 reveals conformational flexibility in the MAP kinase insert and indicates its involvement in the regulation of catalytic activity (2008), J. Mol. Biol., 383, 885-893.
[Ortiz-Masia 2008] Ortiz-Masia, D.; Perez-Amador, M.A.; Carbonell, P.; Aniento, F.; Carbonell, J.; Marcote, M.J. Characterization of PsMPK2, the first C1 subgroup MAP kinase from pea (Pisum sativum L.) (2008), Planta, 227, 1333-1342.
[Kawai 2009] Kawai, K.; Saito, A.; Sudo, T.; Osada, H. A p38 mitogen-activated protein kinase inhibitor screening method using growth recovery of Escherichia coli as an index (2009), Anal. Biochem., 388, 128-133.
[De 2010] De, S.K.; Chen, V.; Stebbins, J.L.; Chen, L.H.; Cellitti, J.F.; Machleidt, T.; Barile, E.; Riel-Mehan, M.; Dahl, R.; Yang, L.; Emdadi, A.; Murphy, R.; Pellecchia, M. Synthesis and optimization of thiadiazole derivatives as a novel class of substrate competitive c-Jun N-terminal kinase inhibitors (2010), Bioorg. Med. Chem., 18, 590-596.
[Hyun 2010] Hyun, T.K.; Havlicek, L.; Strnad, M.; Roitsch, T. Trisubstituted purines are useful tools for developing potent plant mitogen-activated protein kinase inhibitors (2010), Biosci. Biotechnol. Biochem., 74, 553-557.
[Daouti 2009] Daouti, S.; Wang, H.; Li, W.H.; Higgins, B.; Kolinsky, K.; Packman, K.; Specian, A.; Kong, N.; Huby, N.; Wen, Y.; Xiang, Q.; Podlaski, F.J.; He, Y.; Fotouhi, N.; Heimbrook, D.; Niu, H. Characterization of a novel mitogen-activated protein kinase kinase 1/2 inhibitor with a unique mechanism of action for cancer therapy (2009), Cancer Res., 69, 1924-1932.
[Montalban 2010] Montalban, A.G.; Boman, E.; Chang, C.D.; Ceide, S.C.; Dahl, R.; Dalesandro, D.; Delaet, N.G.; Erb, E.; Ernst, J.; Gibbs, A.; Kahl, J.; Kessler, L.; Lundstroem, J.; Miller, S.; Nakanishi, H.; Roberts, E.; Saiah, E.; Sullivan, R.; Wang, Z.; Larson, C.J. KR-003048, a potent, orally active inhibitor of p38 mitogen-activated protein kinase (2010), Eur. J. Pharmacol., 632, 93-102.
[Yao 2009] Yao, K.; Cho, Y.Y.; Bode, A.M.; Vummenthala, A.; Park, J.G.; Liu, K.; Pang, Y.P.; Dong, Z. A selective small-molecule inhibitor of c-Jun N-terminal kinase 1 (2009), FEBS Lett., 583, 2208-2212.
[Kamenecka 2009] Kamenecka, T.; Habel, J.; Duckett, D.; Chen, W.; Ling, Y.Y.; Frackowiak, B.; Jiang, R.; Shin, Y.; Song, X.; LoGrasso, P. Structure-activity relationships and X-ray structures describing the selectivity of aminopyrazole inhibitors for c-Jun N-terminal kinase 3 (JNK3) over p38 (2009), J. Biol. Chem., 284, 12853-12861.
[Lumeras 2009] Lumeras, W.; Caturla, F.; Vidal, L.; Esteve, C.; Balague, C.; Orellana, A.; Dominguez, M.; Roca, R.; Huerta, J.M.; Godessart, N.; Vidal, B. Design, synthesis, and structure-activity relationships of aminopyridine N-oxides, a novel scaffold for the potent and selective inhibition of p38 mitogen activated protein kinase (2009), J. Med. Chem., 52, 5531-5545.
[Stamboulian 2010] Stamboulian, S.; Choi, J.S.; Ahn, H.S.; Chang, Y.W.; Tyrrell, L.; Black, J.A.; Waxman, S.G.; Dib-Hajj, S.D. ERK1/2 mitogen-activated protein kinase phosphorylates sodium channel Na(v)1.7 and alters its gating properties (2010), J. Neurosci., 30, 1637-1647.
[Hope 2009] Hope, H.R.; Anderson, G.D.; Burnette, B.L.; Compton, R.P.; Devraj, R.V.; Hirsch, J.L.; Keith, R.H.; Li, X.; Mbalaviele, G.; Messing, D.M.; Saabye, M.J.; Schindler, J.F.; Selness, S.R.; Stillwell, L.I.; Webb, E.G.; Zhang, J.; Monahan, J.B. Anti-inflammatory properties of a novel N-phenyl pyridinone inhibitor of p38 mitogen-activated protein kinase: preclinical-to-clinical translation (2009), J. Pharmacol. Exp. Ther., 331, 882-895.
[Onali 2010] Onali, P.; Dedoni, S.; Olianas, M.C. Direct agonist activity of tricyclic antidepressants at distinct opioid receptor subtypes (2010), J. Pharmacol. Exp. Ther., 332, 255-265.
[Chai 2009] Chai, B.; Li, J.Y.; Zhang, W.; Wang, H.; Mulholland, M.W. Melanocortin-4 receptor activation inhibits c-Jun N-terminal kinase activity and promotes insulin signaling (2009), Peptides, 30, 1098-1104.
[Ding 2009] Ding, H.; Zhang, A.; Wang, J.; Lu, R.; Zhang, H.; Zhang, J.; Jiang, M. Identity of an ABA-activated 46 kDa mitogen-activated protein kinase from Zea mays leaves: partial purification, identification and characterization (2009), Planta, 230, 239-251.
[Xiao 2015] Xiao, Y.; Warner, L.R.; Latham, M.P.; Ahn, N.G.; Pardi, A. Structure-based assignment of Ile, Leu, and Val methyl groups in the active and inactive forms of the mitogen-activated protein kinase extracellular signal-regulated kinase 2 (2015), Biochemistry, 54, 4307-4319.
[Leissing 2016] Leissing, F.; Nomoto, M.; Bocola, M.; Schwaneberg, U.; Tada, Y.; Conrath, U.; Beckers, G.J. Substrate thiophosphorylation by Arabidopsis mitogen-activated protein kinases (2016), BMC Plant Biol., 16, 48.
[Koeberle 2015] Koeberle, A.; Pergola, C.; Shindou, H.; Koeberle, S.C.; Shimizu, T.; Laufer, S.A.; Werz, O. Role of p38 mitogen-activated protein kinase in linking stearoyl-CoA desaturase-1 activity with endoplasmic reticulum homeostasis (2015), FASEB J., 29, 2439-2449.
[Asif 2014] Asif, M.; Lakhwani, D.; Pathak, S.; Bhambhani, S.; Bag, S.; Trivedi, P. Genome-wide identification and expression analysis of the mitogen-activated protein kinase gene family from banana suggest involvement of specific members in different stages of fruit ripening (2014), Funct. Integr. Genomics, 14, 161-175.
[Bardwell 2015] Bardwell, A.J.; Bardwell, L. Two hydrophobic residues can determine the specificity of mitogen-activated protein kinase docking interactions (2015), J. Biol. Chem., 290, 26661-26674.
[Maisonneuve 2016] Maisonneuve, P.; Caillet-Saguy, C.; Vaney, M.; Bibi-Zainab, E.; Sawyer, K.; Raynal, B.; Haouz, A.; Delepierre, M.; Lafon, M.; Cordier, F.; Wolff, N. Molecular basis of the interaction of the human protein tyrosine phosphatase non-receptor type 4 (PTPN4) with the mitogen-activated protein kinase p38gamma (2016), J. Biol. Chem., 291, 16699-16708.
[Kohoutova 2015] Kohoutova, L.; Kourova, H.; Nagy, S.K.; Volc, J.; Halada, P.; Meszaros, T.; Meskiene, I.; Boegre, L.; Binarova, P. The Arabidopsis mitogen-activated protein kinase 6 is associated with gamma-tubulin on microtubules, phosphorylates EB1c and maintains spindle orientation under nitrosative stress (2015), New Phytol., 207, 1061-1074.
[Ding 2015] Ding, Z.; Li, M.; Sun, F.; Xi, P.; Sun, L.; Zhang, L.; Jiang, Z. Mitogen-activated protein kinases are associated with the regulation of physiological traits and virulence in Fusarium oxysporum f. sp. cubense (2015), PLoS ONE, 10, e0122634.
[Leng 2015] Leng, Y.; Zhong, S. The role of Mitogen-Activated Protein (MAP) kinase signaling components in the fungal development, stress response and virulence of the fungal cereal pathogen Bipolaris sorokiniana (2015), PLoS ONE, 10, e0128291.
[Zhang 2018] Zhang, H.; Ou, Z.; Xu, M.; Huang, X.; Liu, W.; Shi, Y.; He, M. Molecular cloning and characterization of a putative mitogen-activated protein kinase (Erk1/2) gene Involvement in mantle immunity of Pinctada fucata (2018), Fish Shellfish Immunol., 80, 63-70 .
[Ge 2016] Ge, Y.; Xiang, Q.; Wagner, C.; Zhang, D.; Xie, Z.; Staehelin, C. The type 3 effector NopL of Sinorhizobium sp. strain NGR234 is a mitogen-activated protein kinase substrate (2016), J. Exp. Bot., 67, 2483-2494 .
[Naidu 2016] Naidu, S.; Sutherland, C.; Zhang, Y.; Risco, A.; de la Vega, L.; Caunt, C.; Hastie, C.; Lamont, D.; Torrente, L.; Chowdhry, S.; Benjamin, I.; Keyse, S.; Cuenda, A.; Dinkova-Kostovaa, A. Heat shock factor 1 is a substrate for p38 mitogen-activated protein kinases (2016), Mol. Cell. Biol., 36, 2403-2417 .
[Rayapuram 2018] Rayapuram, N.; Bigeard, J.; Alhoraibi, H.; Bonhomme, L.; Hesse, A.; Vinh, J.; Hirt, H.; Pflieger, D. Quantitative phosphoproteomic analysis reveals shared and specific targets of Arabidopsis mitogen-activated protein kinases (MAPKs) MPK3, MPK4, and MPK6 (2018), Mol. Cell. Proteomics, 17, 61-80 .
[Chen 2018] Chen, L.; Yang, D.; Zhang, Y.; Wu, L.; Zhang, Y.; Ye, L.; Pan, C.; He, Y.; Huang, L.; Ruan, Y.L.; Lu, G. Evidence for a specific and critical role of mitogen-activated protein kinase 20 in uni-to-binucleate transition of microgametogenesis in tomato (2018), New Phytol., 219, 176-194 .
[Ding 2018] Ding, H.; He, J.; Wu, Y.; Wu, X.; Ge, C.; Wang, Y.; Zhong, S.; Peiter, E.; Liang, J.; Xu, W. The tomato mitogen-activated protein kinase SlMPK1 is as a negative regulator of the high-temperature stress response (2018), Plant Physiol., 177, 633-651 .